Saccharomyces cerevisiae S288C: enzymatic reactions outside pathways, EC 4.4

Source: YeastPathways

Reactions:
- ferroheme b + an apo-[c-type cytochrome] with reduced L-cysteine residues => a c-type cytochrome (EC 4.4.1.17; HOLOCYTOCHROME-C-SYNTHASE-RXN)
   enzyme: CCHL holocytochrome c synthase, encoded by CYC3 (YAL039C)
   enzyme: cytochrome c1 heme lyase, encoded by CYT2 (YKL087C)
- an L-cysteine-S-conjugate + H2O => a thiol + pyruvate + ammonium (EC 4.4.1.13; RXN-6763)
   enzyme: putative cystathionine beta-lyase, encoded by YHR112C
   enzyme: cysteine-S-conjugate β-lyase, encoded by STR3 (YGL184C); cofactors: pyridoxal 5'-phosphate; evidence: experimental, PMID 22572787
   enzyme: cysteine-S-conjugate β-lyase, encoded by IRC7 (YFR055W); cofactors: pyridoxal 5'-phosphate; evidence: experimental, PMID 21569935
- L-cystathionine + H2O => 2-oxobutanoate + L-cysteine + ammonium (EC 4.4.1.1; RXN-15130)
   enzyme: cystathionine gamma-lyase, encoded by CYS3 (YAL012W)
- L-cysteine + H2O => pyruvate + ammonium + hydrogen sulfide (EC 4.4.1.1, 4.4.1.28; LCYSDESULF-RXN)
   enzyme: cystathionine gamma-lyase, encoded by CYS3 (YAL012W)
   enzyme: L-cysteine desulfidase, encoded by IRC7 (YFR055W); cofactors: pyridoxal 5'-phosphate; Km L-cysteine 3800 µM; evidence: experimental, PMID 25871637
